Proteins, peptides and amino acids metabolism in an organism that the file does not name
Subsystem of OptFlux repository model iFF708, a genome-scale metabolic model of an organism that the file does not name. It holds 3 reactions.

- myristoyl-CoA + glycylpeptide => CoA + N-tetradecanoylglycylpeptide in the cytosol. Glycylpeptide N-tetradecanoyltransferase, no gene assigned.
- acetyl-CoA + peptide => CoA + Nalpha-acetylpeptide in the cytosol. N-terminal acetyltransferase A complex subunit NAT1, no gene assigned.
- acetyl-CoA + peptide => CoA + Nalpha-acetylpeptide in the cytosol. N-terminal acetyltransferase 2, no gene assigned.